Regulator: NFIC (nuclear factor I C)
Species: Homo sapiens
Database: CollecTRI2
Regulator class: DNA-binding transcription factor
Content: signed links from curated resources and from text mining of abstracts (ExTRI2); counts in brackets are statements of an increase or a decrease

Activated targets (69):
- SFTPC (surfactant protein C): ExTRI2, TFactS; PMID 14645514
- METTL3 (methyltransferase 3, N6-adenosine-methyltransferase complex catalytic subunit): ExTRI2 (2 up, 0 down); PMID 37482682
- PCNA (proliferating cell nuclear antigen): ExTRI2; PMID 35481447
- NR3C2 (nuclear receptor subfamily 3 group C member 2): ExTRI2; PMID 10329476
- NFIX (nuclear factor I X): ExTRI2; PMID 7937100
- PLAU (plasminogen activator, urokinase): ExTRI2; PMID 25293436
- PENK (proenkephalin): ExTRI2; PMID 1828294
- RUNX2 (RUNX family transcription factor 2): ExTRI2, TFactS; PMID 31432308
- CCL2 (C-C motif chemokine ligand 2): ExTRI2, TRRUST, TFactS, CytReg, GEREDB (7 up, 0 down); PMID 16206198, 11164890
- WNT5A (Wnt family member 5A): ExTRI2; PMID 20729551
- HNF1A (HNF1 homeobox A): ExTRI2, GEREDB (2 up, 0 down); PMID 9174162
- S100A9 (S100 calcium binding protein A9): ExTRI2; PMID 25558244
- MELTF (melanotransferrin): ExTRI2; PMID 1963084
- MIR200B (microRNA 200b): ExTRI2; PMID 34930914
- PROC (protein C, inactivator of coagulation factors Va and VIIIa): ExTRI2, TFactS, GEREDB, DoRothEA_A (2 up, 0 down); PMID 9174162, 15933209, 8945631
- CYP2A13 (cytochrome P450 family 2 subfamily A member 13): ExTRI2 (3 up, 0 down); PMID 17148654, 15123731
- VEGFA (vascular endothelial growth factor A): ExTRI2; PMID 33247998
- VIM (vimentin): ExTRI2; PMID 35481447
- SULT1A1 (sulfotransferase family 1A member 1): ExTRI2; PMID 24393253
- SMUG1 (single-strand-selective monofunctional uracil-DNA glycosylase 1): ExTRI2, TRRUST, DoRothEA_A (4 up, 0 down); PMID 14642566
- FABP7 (fatty acid binding protein 7): ExTRI2, TRRUST, DoRothEA_A; PMID 10896661, 19540848, 21771320, 23839947
- CEL (carboxyl ester lipase): ExTRI2, NTNU Curated (2 up, 0 down); PMID 11877413, 14635798
- FN1 (fibronectin 1): ExTRI2; PMID 8703044
- CASP3 (caspase 3): ExTRI2; PMID 12556443
- SLC34A2 (solute carrier family 34 member 2): TRRUST, DoRothEA_A (2 up, 0 down); PMID 15458926
- TNFSF11 (TNF superfamily member 11): ExTRI2; PMID 29528523
- SCT (secretin): ExTRI2 (2 up, 0 down); PMID 15816857
- KLF4 (KLF transcription factor 4): ExTRI2 (5 up, 0 down); PMID 25879941, 25138274
- SENP8 (SUMO peptidase family member, NEDD8 specific): ExTRI2 (2 up, 0 down); PMID 36669387
- SNAI1 (snail family transcriptional repressor 1): ExTRI2 (2 up, 0 down); PMID 35481447
- LEF1 (lymphoid enhancer binding factor 1): ExTRI2; PMID 20729551
- BGLAP (bone gamma-carboxyglutamate protein): ExTRI2; PMID 25668322
- OGN (osteoglycin): ExTRI2; PMID 32922434
- GFAP (glial fibrillary acidic protein): ExTRI2, TRRUST, TFactS, DoRothEA_A (4 up, 1 down); PMID 19540848, 20100814, 16565071, 23839947, 23832770, 21189253
- CNTN2 (contactin 2): GEREDB; PMID 19658195
- DSPP (dentin sialophosphoprotein): ExTRI2 (8 up, 0 down); PMID 22447851, 25302926, 25138274, 22228435, 25668322
- ACOT7 (acyl-CoA thioesterase 7): TRRUST; PMID 16565071
- CTNNB1 (catenin beta 1): ExTRI2; PMID 31432308
- FGF2 (fibroblast growth factor 2): ExTRI2; PMID 33247998
- HOPX (HOP homeobox): ExTRI2 (2 up, 0 down); PMID 35741813, 9222441
- FOXM1 (forkhead box M1): ExTRI2, GEREDB (2 up, 0 down); PMID 9174162
- HMGA2 (high mobility group AT-hook 2): ExTRI2, TFactS; PMID 10558886
- SMAD3 (SMAD family member 3): ExTRI2; PMID 25302926
- TFAP2A (transcription factor AP-2 alpha): DoRothEA_A; PMID 8692702
- CSF1 (colony stimulating factor 1): ExTRI2, TFactS; PMID 11509180
- CDH1 (cadherin 1): ExTRI2 (2 up, 0 down); PMID 25879941, 25138274, 26825466
- SEMA3A (semaphorin 3A): ExTRI2; PMID 31327173
- NR3C1 (nuclear receptor subfamily 3 group C member 1): ExTRI2, GEREDB (2 up, 0 down); PMID 10066764, 11564870, 10329476
- HSPA5 (heat shock protein family A (Hsp70) member 5): ExTRI2 (2 up, 0 down); PMID 1656235
- LRP5 (LDL receptor related protein 5): ExTRI2; PMID 28122918
- SHH (sonic hedgehog signaling molecule): ExTRI2; PMID 20729551
- HTR2B (5-hydroxytryptamine receptor 2B): ExTRI2; PMID 30347896, 31002821
- CCNB1 (cyclin B1): ExTRI2; PMID 19386589
- SP7 (Sp7 transcription factor): ExTRI2 (2 up, 0 down); PMID 24801901, 25349111, 30091046
- CLU (clusterin): TFactS, NTNU Curated; PMID 11991954
- TSPAN1 (tetraspanin 1): ExTRI2 (2 up, 0 down); PMID 35741813, 9222441
- TPO (thyroid peroxidase): ExTRI2, GEREDB; PMID 10329730
- SMAD4 (SMAD family member 4): ExTRI2; PMID 25302926
- NFIA (nuclear factor I A): GEREDB; PMID 9407049
- C4BPB (complement component 4 binding protein beta): ExTRI2, TRRUST, DoRothEA_A (4 up, 0 down); PMID 8598458
- TCF7L2 (transcription factor 7 like 2): ExTRI2; PMID 28122918
- ALPP (alkaline phosphatase, placental): ExTRI2 (2 up, 0 down); PMID 25668322
- IRS2 (insulin receptor substrate 2): TRRUST, GEREDB (2 up, 0 down); PMID 19755487
- CYP17A1 (cytochrome P450 family 17 subfamily A member 1): ExTRI2, TRRUST, DoRothEA_A (4 up, 2 down); PMID 14684846, 11463853
- KMT2A (lysine methyltransferase 2A): ExTRI2; PMID 36572750
- HMGB1 (high mobility group box 1): TRRUST, DoRothEA_A (2 up, 0 down); PMID 11245470
- MT1A (metallothionein 1A): NTNU Curated; PMID 12426140, 11444530
- TP53 (tumor protein p53): ExTRI2, TFactS, DoRothEA_A (2 up, 0 down); PMID 12955085, 15637146
- STAT5A (signal transducer and activator of transcription 5A): GEREDB; PMID 11564870

Repressed targets (37):
- ADAMTS4 (ADAM metallopeptidase with thrombospondin type 1 motif 4): ExTRI2; PMID 11254106
- AFP (alpha fetoprotein): ExTRI2, TFactS; PMID 15716018
- AHR (aryl hydrocarbon receptor): ExTRI2, NTNU Curated (0 up, 3 down); PMID 23208493
- APP (amyloid beta precursor protein): ExTRI2 (0 up, 2 down); PMID 22301944
- CAST (calpastatin): ExTRI2 (1 up, 1 down); PMID 30504225
- CAT (catalase): ExTRI2; PMID 23727260
- CCND1 (cyclin D1): ExTRI2, NTNU Curated (2 up, 2 down); PMID 16980581, 33824311, 19386589, 32759468
- CDKN1A (cyclin dependent kinase inhibitor 1A): ExTRI2, NTNU Curated (1 up, 10 down); PMID 17130157, 32759468, 35151899, 19386589, 20729551
- CDON (cell adhesion associated, oncogene regulated): ExTRI2; PMID 35151899
- CXCL8 (C-X-C motif chemokine ligand 8): ExTRI2 (1 up, 1 down); PMID 33247998, 24139265
- CYP1A1 (cytochrome P450 family 1 subfamily A member 1): ExTRI2, TRRUST, DoRothEA_A (2 up, 3 down); PMID 10490621, 11239493, 11093759
- CYP3A7 (cytochrome P450 family 3 subfamily A member 7): NTNU Curated; PMID 19706729
- DMP1 (dentin matrix acidic phosphoprotein 1): ExTRI2; PMID 25138274, 25302926
- E2F1 (E2F transcription factor 1): ExTRI2; PMID 33824311
- GABRA6 (gamma-aminobutyric acid type A receptor subunit alpha6): ExTRI2, TFactS, NTNU Curated (1 up, 1 down); PMID 18421093, 21270437
- HBA2 (hemoglobin subunit alpha 2): ExTRI2 (1 up, 1 down); PMID 7642653, 1569098, 3024847
- HEY1 (hes related family bHLH transcription factor with YRPW motif 1): ExTRI2 (0 up, 3 down); PMID 30195713
- HIPK2 (homeodomain interacting protein kinase 2): ExTRI2; PMID 37710299
- IGFBP5 (insulin like growth factor binding protein 5): ExTRI2, TFactS, GEREDB (1 up, 1 down); PMID 18809517
- IGKV1D-22 (immunoglobulin kappa variable 1D-22 (pseudogene)): ExTRI2; PMID 25746835
- IGKV2D-26 (immunoglobulin kappa variable 2D-26): ExTRI2 (1 up, 3 down); PMID 18775869, 21592318, 26431475, 23727260
- IGKV3D-25 (immunoglobulin kappa variable 3D-25 (pseudogene)): ExTRI2 (0 up, 2 down); PMID 18421093
- IL6 (interleukin 6): ExTRI2; PMID 24139265
- ISYNA1 (inositol-3-phosphate synthase 1): ExTRI2; PMID 20430007
- ITGA5 (integrin subunit alpha 5): TRRUST, DoRothEA_A (0 up, 2 down); PMID 18775869
- MATN1 (matrilin 1): TRRUST, DoRothEA_A (0 up, 2 down); PMID 7730325
- MTG1 (mitochondrial ribosome associated GTPase 1): ExTRI2; PMID 9593667, 10085123
- PCK2 (phosphoenolpyruvate carboxykinase 2, mitochondrial): ExTRI2, GEREDB (1 up, 3 down); PMID 9593667
- PDGFA (platelet derived growth factor subunit A): ExTRI2; PMID 19752192
- PPARG (peroxisome proliferator activated receptor gamma): ExTRI2; PMID 24801901
- SERPINE1 (serpin family E member 1): ExTRI2; PMID 25293436
- SGCA (sarcoglycan alpha): TFactS, GEREDB, NTNU Curated; PMID 15184085
- SNAI2 (snail family transcriptional repressor 2): ExTRI2; PMID 25138274
- TGFB1 (transforming growth factor beta 1): ExTRI2, GEREDB (0 up, 2 down); PMID 15047811, 8939900, 25302926, 20729551
- TGFBR2 (transforming growth factor beta receptor 2): ExTRI2 (1 up, 2 down); PMID 26403732
- TNF (tumor necrosis factor): ExTRI2, GEREDB (1 up, 1 down); PMID 8939900, 24139265, 1545816
- ZNF703 (zinc finger protein 703): ExTRI2 (0 up, 2 down); PMID 32351330

Targets with no sign in the literature, given a positive sign by the database's default rules (67):
- COL2A1 (collagen type II alpha 1 chain): TFactS, GEREDB; PMID 17904922
- PSEN2 (presenilin 2): ExTRI2; PMID 2841465
- SLC9A3 (solute carrier family 9 member A3): TFactS
- LDHC (lactate dehydrogenase C): TFactS
- NME1 (NME/NM23 nucleoside diphosphate kinase 1): ExTRI2; PMID 8854401
- GCG (glucagon): ExTRI2; PMID 36736673
- COL1A2 (collagen type I alpha 2 chain): TFactS
- AKR1C1 (aldo-keto reductase family 1 member C1): ExTRI2; PMID 20338228
- GTF3C2 (general transcription factor IIIC subunit 2): TRRUST, DoRothEA_A; PMID 11118217
- GOT1 (glutamic-oxaloacetic transaminase 1): ExTRI2; PMID 7602759
- NR1H3 (nuclear receptor subfamily 1 group H member 3): TFactS
- B4GALT1 (beta-1,4-galactosyltransferase 1): TFactS
- RHO (rhodopsin): TFactS
- IVL (involucrin): ExTRI2; PMID 33963188
- SOX2 (SRY-box transcription factor 2): ExTRI2; PMID 36213683
- GOT2 (glutamic-oxaloacetic transaminase 2): ExTRI2; PMID 7602759
- JUN (Jun proto-oncogene, AP-1 transcription factor subunit): ExTRI2, TRRUST, DoRothEA_A; PMID 10403485, 1406636
- RGN (regucalcin): ExTRI2; PMID 19214710
- SKIC2 (SKI2 subunit of superkiller complex): TFactS
- ADH1C (alcohol dehydrogenase 1C (class I), gamma polypeptide): ExTRI2; PMID 8493936
- SRR (serine racemase): ExTRI2; PMID 11223948
- SRSF2 (serine and arginine rich splicing factor 2): TFactS
- AMBRA1 (autophagy and beclin 1 regulator 1): ExTRI2; PMID 34930914
- PRG2 (proteoglycan 2, pro eosinophil major basic protein): TFactS
- GUCY1B1 (guanylate cyclase 1 soluble subunit beta 1): TRRUST, DoRothEA_A; PMID 14504408
- SOD2 (superoxide dismutase 2): TFactS
- POMC (proopiomelanocortin): TFactS
- ADA (adenosine deaminase): TFactS
- TFPI2 (tissue factor pathway inhibitor 2): TRRUST, DoRothEA_A; PMID 12757776
- CASC2 (cancer susceptibility 2): ExTRI2; PMID 34985387
- POLD2 (DNA polymerase delta 2, accessory subunit): TRRUST, DoRothEA_A; PMID 10978529
- HHIP (hedgehog interacting protein): ExTRI2; PMID 26293299
- FOS (Fos proto-oncogene, AP-1 transcription factor subunit): ExTRI2, NTNU Curated; PMID 18374651, 24145797
- PDYN (prodynorphin): ExTRI2; PMID 25177835
- GTF3C1 (general transcription factor IIIC subunit 1): TRRUST, DoRothEA_A; PMID 11118217
- TAT (tyrosine aminotransferase): ExTRI2; PMID 2575210
- SLC2A4 (solute carrier family 2 member 4): TFactS, DoRothEA_A; PMID 9571041
- MYH11 (myosin heavy chain 11): TFactS
- HGF (hepatocyte growth factor): TRRUST; PMID 10860846
- NEFM (neurofilament medium chain): TFactS
- COMT (catechol-O-methyltransferase): TFactS
- COL18A1 (collagen type XVIII alpha 1 chain): TRRUST, DoRothEA_A; PMID 11093745
- PLAT (plasminogen activator, tissue type): ExTRI2, TFactS; PMID 2542775
- CSH1 (chorionic somatomammotropin hormone 1): HTRI, TRRUST, TFactS, DoRothEA_A; PMID 10715552
- BDNF (brain derived neurotrophic factor): ExTRI2; PMID 29467254
- AR (androgen receptor): TFactS
- POLE2 (DNA polymerase epsilon 2, accessory subunit): TRRUST, DoRothEA_A; PMID 11433027
- FCGRT (Fc gamma receptor and transporter): TFactS
- PCDHGB4 (protocadherin gamma subfamily B, 4): ExTRI2; PMID 2767055
- ELAVL2 (ELAV like RNA binding protein 2): ExTRI2; PMID 35923698
- ALAS1 (5'-aminolevulinate synthase 1): TRRUST, DoRothEA_A; PMID 15123725
- CAMP (cathelicidin antimicrobial peptide): ExTRI2; PMID 9593667
- F7 (coagulation factor VII): TFactS
- PAH (phenylalanine hydroxylase): TFactS
- HTR3A (5-hydroxytryptamine receptor 3A): TFactS
- ADH1A (alcohol dehydrogenase 1A (class I), alpha polypeptide): ExTRI2; PMID 8493936
- CTTN (cortactin): ExTRI2; PMID 19589785
- COL1A1 (collagen type I alpha 1 chain): TRRUST, TFactS, DoRothEA_A; PMID 10082137, 7504695
- VWF (von Willebrand factor): TRRUST, DoRothEA_A; PMID 11895773
- ACTB (actin beta): TFactS
- MBP (myelin basic protein): ExTRI2, TFactS; PMID 7684065
- GH1 (growth hormone 1): ExTRI2; PMID 10715552
- MYC (MYC proto-oncogene, bHLH transcription factor): ExTRI2, DoRothEA_A; PMID 3748145
- HSD11B2 (hydroxysteroid 11-beta dehydrogenase 2): TRRUST, DoRothEA_A; PMID 17551100
- GNRH1 (gonadotropin releasing hormone 1): TFactS
- ADH1B (alcohol dehydrogenase 1B (class I), beta polypeptide): ExTRI2; PMID 8493936
- AXL (AXL receptor tyrosine kinase): ExTRI2; PMID 33734566
